salinisporamycin A (cpd47335) in ModelSEED biochemistry

formula C33H43NO9, charge 0, mass 597.704; SMILES C/C(=C/C=C/[C@H](C)[C@H](O)[C@@H](C)[C@@H](O)[C@@H](C)[C@@H]1O[C@@]2(C)CC[C@H](O2)[C@H]1C)C(=O)NC1=CC(=O)c2cc(O)c(C)c(O)c2C1=O; InChIKey RRHNEUNNHGSOGZ-XNAUDBNZSA-N

MetaCyc CPD-21937

Formed in:
- H+ + rifsaliniketal => CO2 + salinisporamycin A (rxn60383)
Consumed in:
- Donor-H2 + salinisporamycin A <=> Acceptor + 5,7-dihydroxy-6-methylnaphthalene-1,4-dione + saliniketal A (rxn59437)
- H2O + salinisporamycin A <=> H+ + 2,6,8-trihydroxy-7-methylnaphthalene-1,4-dione + saliniketal A (rxn60222)